D-alanine biosynthesis in Helicobacter acinonychis (strain Sheeba)

Class: Amino-acid biosynthesis

Sub-pathway: D-alanine from L-alanine
Step 1 of 1: Alanine racemase, gene alr (Hac_1313), UniProt Q17WC4, EC 5.1.1.1
  L-alanine = D-alanine [RHEA:20249]
  Cofactors: pyridoxal 5'-phosphate
  Evidence for the pathway: by sequence model
